Pathway: Secondary metabolite biosynthesis
Organism: Aspergillus nanangensis

Class: Secondary metabolite biosynthesis

Member: Nonribosomal peptide synthetase nanA, gene nanA, UniProt A0A6G9KH54, EC 6.3.2.-
  Function: Nonribosomal peptide synthetase; part of the gene cluster that mediates the biosynthesis of the benzazepine alkaloid nanangelenin A which contains an unprecedented 3,4-dihydro-1-benzazepine-2,5-dione-N-prenyl-N-acetoxy-anthranilamide scaffold (PubMed:32182055). The first step of nanangelenin biosynthesis is catalyzed by the indoleamine 2,3-dioxygenase nanC which produces N-formyl-kynurenine through the catabolism of tryptophan (PubMed:32182055). The two-module NRPS nanA then utilizes anthranilate (Ant) and L-kynurenine (L-Kyn) to assemble the dipeptide product nanangelenin B (PubMed:32182055). The first adenylation domain of nanA (A1) loads anthranilate onto the T1 domain, while A2 loads kynurenine, generated through spontaneous nonenzymatic deformylation of the nanC-supplied N-formyl-kynurenine (PubMed:32182055). The peptide bond formation between the tethered amino acids is catalyzed by the first condensation domain (C1) between anthranilate's carbonyl carbon and kynurenine's aliphatic primary amine (PubMed:32182055). The second C domain (C2) catalyzes the final cyclization event between the aromatic amine of kynurenine and the tethered carbonyl carbon, yielding nanangelenin B (PubMed:32182055). The terminal T3 domain enhances the catalytic efficiency of C2, suggesting the T2-tethered Ant-L-Kyn is transferred to T3 prior to cyclization by C2 (PubMed:32182055). Once released from nanA, nanangelenin B is then prenylated by the prenyltransferase nanD to form nanangelenin C (PubMed:32182055). Nanangelenin C is then N-hydroxylated by the FAD-dependent monooxygenase nanF and further acetylated by the acetyltransferase nanB to yield nanangelenin F (PubMed:32182055). Finally, the N-methyltransferase nanE methylates the amide nitrogen of 1-benzazepine to convert nanangelenin F into nanangelenin A (PubMed:32182055). NanE is also able to methylate most of the intermediates of the pathway such as nanangelenin B and nanangelenin C to produce nanangelenin D and nanangelenin E, respectively (PubMed:32182055).
  Evidence for the pathway: experimental (PMID:32182055)
Member: Acetyltransferase nanB, gene nanB, UniProt A0A6G9KH50, EC 2.3.1.-
  Location: Membrane; Multi-pass membrane protein
  Function: Acetyltransferase; part of the gene cluster that mediates the biosynthesis of the benzazepine alkaloid nanangelenin A which contains an unprecedented 3,4-dihydro-1-benzazepine-2,5-dione-N-prenyl-N-acetoxy-anthranilamide scaffold (PubMed:32182055). The first step of nanangelenin biosynthesis is catalyzed by the indoleamine 2,3-dioxygenase nanC which produces N-formyl-kynurenine through the catabolism of tryptophan (PubMed:32182055). The two-module NRPS nanA then utilizes anthranilate (Ant) and L-kynurenine (L-Kyn) to assemble the dipeptide product nanangelenin B (PubMed:32182055). The first adenylation domain of nanA (A1) loads anthranilate onto the T1 domain, while A2 loads kynurenine, generated through spontaneous nonenzymatic deformylation of the nanC-supplied N-formyl-kynurenine (PubMed:32182055). The peptide bond formation between the tethered amino acids is catalyzed by the first condensation domain (C1) between anthranilate's carbonyl carbon and kynurenine's aliphatic primary amine (PubMed:32182055). The second C domain (C2) catalyzes the final cyclization event between the aromatic amine of kynurenine and the tethered carbonyl carbon, yielding nanangelenin B (PubMed:32182055). The terminal T3 domain enhances the catalytic efficiency of C2, suggesting the T2-tethered Ant-L-Kyn is transferred to T3 prior to cyclization by C2 (PubMed:32182055). Once released from nanA, nanangelenin B is then prenylated by the prenyltransferase nanD to form nanangelenin C (PubMed:32182055). Nanangelenin C is then N-hydroxylated by the FAD-dependent monooxygenase nanF and further acetylated by the acetyltransferase nanB to yield nanangelenin F (PubMed:32182055). Finally, the N-methyltransferase nanE methylates the amide nitrogen of 1-benzazepine to convert nanangelenin F into nanangelenin A (PubMed:32182055). NanE is also able to methylate most of the intermediates of the pathway such as nanangelenin B and nanangelenin C to produce nanangelenin D and nanangelenin E, respectively (PubMed:32182055).
  Evidence for the pathway: experimental (PMID:32182055)
Member: Indoleamine 2,3-dioxygenase nanC, gene nanC, UniProt A0A6G9KIF9, EC 1.13.11.52
  D-tryptophan + O2 = N-formyl-D-kynurenine [RHEA:14189]
  L-tryptophan + O2 = N-formyl-L-kynurenine [RHEA:24536]
  Cofactors: heme
  Evidence for the pathway: experimental (PMID:32182055)
Member: Prenyltransferase nanD, gene nanD, UniProt A0A6G9KJL7, EC 2.5.1.-
  Function: Prenyltransferase; part of the gene cluster that mediates the biosynthesis of the benzazepine alkaloid nanangelenin A which contains an unprecedented 3,4-dihydro-1-benzazepine-2,5-dione-N-prenyl-N-acetoxy-anthranilamide scaffold (PubMed:32182055). The first step of nanangelenin biosynthesis is catalyzed by the indoleamine 2,3-dioxygenase nanC which produces N-formyl-kynurenine through the catabolism of tryptophan (PubMed:32182055). The two-module NRPS nanA then utilizes anthranilate (Ant) and L-kynurenine (L-Kyn) to assemble the dipeptide product nanangelenin B (PubMed:32182055). The first adenylation domain of nanA (A1) loads anthranilate onto the T1 domain, while A2 loads kynurenine, generated through spontaneous nonenzymatic deformylation of the nanC-supplied N-formyl-kynurenine (PubMed:32182055). The peptide bond formation between the tethered amino acids is catalyzed by the first condensation domain (C1) between anthranilate's carbonyl carbon and kynurenine's aliphatic primary amine (PubMed:32182055). The second C domain (C2) catalyzes the final cyclization event between the aromatic amine of kynurenine and the tethered carbonyl carbon, yielding nanangelenin B (PubMed:32182055). The terminal T3 domain enhances the catalytic efficiency of C2, suggesting the T2-tethered Ant-L-Kyn is transferred to T3 prior to cyclization by C2 (PubMed:32182055). Once released from nanA, nanangelenin B is then prenylated by the prenyltransferase nanD to form nanangelenin C (PubMed:32182055). Nanangelenin C is then N-hydroxylated by the FAD-dependent monooxygenase nanF and further acetylated by the acetyltransferase nanB to yield nanangelenin F (PubMed:32182055). Finally, the N-methyltransferase nanE methylates the amide nitrogen of 1-benzazepine to convert nanangelenin F into nanangelenin A (PubMed:32182055). NanE is also able to methylate most of the intermediates of the pathway such as nanangelenin B and nanangelenin C to produce nanangelenin D and nanangelenin E, respectively (PubMed:32182055).
  Evidence for the pathway: experimental (PMID:32182055)
Member: N-methyltransferase nanE, gene nanE, UniProt A0A6G9KJC3, EC 2.1.1.-
  Function: N-methyltransferase; part of the gene cluster that mediates the biosynthesis of the benzazepine alkaloid nanangelenin A which contains an unprecedented 3,4-dihydro-1-benzazepine-2,5-dione-N-prenyl-N-acetoxy-anthranilamide scaffold (PubMed:32182055). The first step of nanangelenin biosynthesis is catalyzed by the indoleamine 2,3-dioxygenase nanC which produces N-formyl-kynurenine through the catabolism of tryptophan (PubMed:32182055). The two-module NRPS nanA then utilizes anthranilate (Ant) and L-kynurenine (L-Kyn) to assemble the dipeptide product nanangelenin B (PubMed:32182055). The first adenylation domain of nanA (A1) loads anthranilate onto the T1 domain, while A2 loads kynurenine, generated through spontaneous nonenzymatic deformylation of the nanC-supplied N-formyl-kynurenine (PubMed:32182055). The peptide bond formation between the tethered amino acids is catalyzed by the first condensation domain (C1) between anthranilate's carbonyl carbon and kynurenine's aliphatic primary amine (PubMed:32182055). The second C domain (C2) catalyzes the final cyclization event between the aromatic amine of kynurenine and the tethered carbonyl carbon, yielding nanangelenin B (PubMed:32182055). The terminal T3 domain enhances the catalytic efficiency of C2, suggesting the T2-tethered Ant-L-Kyn is transferred to T3 prior to cyclization by C2 (PubMed:32182055). Once released from nanA, nanangelenin B is then prenylated by the prenyltransferase nanD to form nanangelenin C (PubMed:32182055). Nanangelenin C is then N-hydroxylated by the FAD-dependent monooxygenase nanF and further acetylated by the acetyltransferase nanB to yield nanangelenin F (PubMed:32182055). Finally, the N-methyltransferase nanE methylates the amide nitrogen of 1-benzazepine to convert nanangelenin F into nanangelenin A (PubMed:32182055). NanE is also able to methylate most of the intermediates of the pathway such as nanangelenin B and nanangelenin C to produce nanangelenin D and nanangelenin E, respectively (PubMed:32182055).
  Evidence for the pathway: experimental (PMID:32182055)
Member: FAD-dependent monooxygenase nanF, gene nanF, UniProt A0A6G9KH61, EC 1.1.1.-
  Cofactors: FAD
  Function: FAD-dependent monooxygenase; part of the gene cluster that mediates the biosynthesis of the benzazepine alkaloid nanangelenin A which contains an unprecedented 3,4-dihydro-1-benzazepine-2,5-dione-N-prenyl-N-acetoxy-anthranilamide scaffold (PubMed:32182055). The first step of nanangelenin biosynthesis is catalyzed by the indoleamine 2,3-dioxygenase nanC which produces N-formyl-kynurenine through the catabolism of tryptophan (PubMed:32182055). The two-module NRPS nanA then utilizes anthranilate (Ant) and L-kynurenine (L-Kyn) to assemble the dipeptide product nanangelenin B (PubMed:32182055). The first adenylation domain of nanA (A1) loads anthranilate onto the T1 domain, while A2 loads kynurenine, generated through spontaneous nonenzymatic deformylation of the nanC-supplied N-formyl-kynurenine (PubMed:32182055). The peptide bond formation between the tethered amino acids is catalyzed by the first condensation domain (C1) between anthranilate's carbonyl carbon and kynurenine's aliphatic primary amine (PubMed:32182055). The second C domain (C2) catalyzes the final cyclization event between the aromatic amine of kynurenine and the tethered carbonyl carbon, yielding nanangelenin B (PubMed:32182055). The terminal T3 domain enhances the catalytic efficiency of C2, suggesting the T2-tethered Ant-L-Kyn is transferred to T3 prior to cyclization by C2 (PubMed:32182055). Once released from nanA, nanangelenin B is then prenylated by the prenyltransferase nanD to form nanangelenin C (PubMed:32182055). Nanangelenin C is then N-hydroxylated by the FAD-dependent monooxygenase nanF and further acetylated by the acetyltransferase nanB to yield nanangelenin F (PubMed:32182055). Finally, the N-methyltransferase nanE methylates the amide nitrogen of 1-benzazepine to convert nanangelenin F into nanangelenin A (PubMed:32182055). NanE is also able to methylate most of the intermediates of the pathway such as nanangelenin B and nanangelenin C to produce nanangelenin D and nanangelenin E, respectively (PubMed:32182055).
  Evidence for the pathway: experimental (PMID:32182055)
